Relations of Homo sapiens ABCC12 in Comparative Toxicogenomics Database, through Pathway Commons
Pathway Commons computed the links between genes from records about chemicals. Many just mean that two genes share a chemical or a treatment in the cited papers.

ABCC12 is affected by CGP 52608 [PMID 28238834]; Delta(9)-tetrahydrocannabinol [PMID 18454173]; aflatoxin B1 [PMID 30157460]; all-trans-retinoic acid [PMID 33167477]; benzo[e]pyrene [PMID 30157460]; methapyrilene [PMID 30157460].
ABCC12 is in a complex with RORA.